Relations of Homo sapiens DMXL2 in Comparative Toxicogenomics Database, through Pathway Commons

DMXL2 is affected by (-)-epigallocatechin 3-gallate [PMID 22079256]; 2,3,7,8-tetrachlorodibenzodioxine [PMID 20106945, 21632981, 33387578]; FR900359 [PMID 37730182]; MeIQx [PMID 20816883]; Resveratrol [PMID 23557933]; Selenium [PMID 19244175]; all-trans-retinoic acid [PMID 33167477]; benzo[a]pyrene diol epoxide I [PMID 19150397]; bisphenol A [PMID 26063408, 29275510]; butanal [PMID 26079696]; caffeine [PMID 35688186]; chromium(6+) [PMID 30690063]; cisplatin [PMID 27594783]; coumarin [PMID 35688186]; cyclosporin A [PMID 25562108]; doxorubicin [PMID 29803840]; ivermectin [PMID 32959892]; methotrexate [PMID 17400583]; nickel atom [PMID 23195993]; paracetamol [PMID 21420995, 22230336]; potassium chromate [PMID 22079256, 22714537]; quercetin [PMID 21632981]; trichostatin A [PMID 24935251]; valproic acid [PMID 19136453, 21427059, 24935251, 25979313].